MNXR175180: xenobiotic-transporting ATPase

Reaction: H(+) (MNXM1) [side 1] + ADP (MNXM40333) [side 1] + penem CGP31608 (MNXM73095) [side 2] + phosphate (MNXM9) [side 1] = ATP (MNXM3) [side 1] + penem CGP31608 (MNXM73095) [side 1] + H2O (WATER) [side 1]
Mass and charge balanced. Transport between compartments.
Compounds:
- H(+) (MNXM1; mnx:PROTON), H, charge 1, SMILES [H+]
- ADP (MNXM40333; chebi:456216), C10H12N5O10P2, charge -3, SMILES NC1=NC=NC2=C1N=CN2[C@@H]1O[C@H](COP(=O)([O-])OP(=O)([O-])[O-])[C@@H](O)[C@H]1O
- penem CGP31608 (MNXM73095; metacycM:CPD0-1545), C9H12N2O4S, charge 0, SMILES CC(O)C1C(=O)N2C(C(=O)[O-])=C(C[NH3+])SC12
- phosphate (MNXM9; chebi:43474), HO4P, charge -2, SMILES [H]OP(=O)([O-])[O-]
- ATP (MNXM3; chebi:30616), C10H12N5O13P3, charge -4, SMILES NC1=NC=NC2=C1N=CN2[C@@H]1O[C@H](COP(=O)([O-])OP(=O)([O-])OP(=O)([O-])[O-])[C@@H](O)[C@H]1O
- H2O (WATER; mnx:WATER), H2O, charge 0, SMILES [H]O[H]
EC numbers: 3.6.3.44 (Transferred entry: 7.6.2.2)

The same reaction in each source database:
- ModelSEED rxn18878 (xenobiotic-transporting ATPase; 3.6.3.44-RXN.ce.metaexp.CPD0-1545_CPD0-1545; ATP phosphohydrolase (steroid-exporting); ATP phosphohydrolase (xenobiotic-exporting); MDR protein; P-glycoprotein; PDR protein; multidrug-resistance protein; pleiotropic-drug-resistance protein; steroid-transporting ATPase): H2O [inside] + ATP [inside] + penem CGP31608 [inside] = ADP [inside] + Phosphate [inside] + H+ [inside] + penem CGP31608 [outside]
